Pathway: (R)-pantothenate biosynthesis
Organism: Caldicellulosiruptor saccharolyticus (strain ATCC 43494 / DSM 8903 / Tp8T 6331)

Class: Cofactor biosynthesis

Sub-pathway: (R)-pantoate from 3-methyl-2-oxobutanoate
Step 1 of 2: 3-methyl-2-oxobutanoate hydroxymethyltransferase, gene panB (Csac_2710), UniProt A4XMZ4, EC 2.1.2.11
  (6R)-5,10-methylene-5,6,7,8-tetrahydrofolate + 3-methyl-2-oxobutanoate + H2O = 2-dehydropantoate + (6S)-5,6,7,8-tetrahydrofolate [RHEA:11824]
  Cofactors: Mg(2+)
  Location: Cytoplasm
  Function: Catalyzes the reversible reaction in which hydroxymethyl group from 5,10-methylenetetrahydrofolate is transferred onto alpha-ketoisovalerate to form ketopantoate.
  Evidence for the pathway: by sequence model

Sub-pathway: beta-alanine from L-aspartate
Step 1 of 1: Aspartate 1-decarboxylase, gene panD (Csac_2708), UniProt A4XMZ2, EC 4.1.1.11
  L-aspartate + H(+) = beta-alanine + CO2 [RHEA:19497]
  Cofactors: pyruvate
  Location: Cytoplasm
  Function: Catalyzes the pyruvoyl-dependent decarboxylation of aspartate to produce beta-alanine.
  Evidence for the pathway: by sequence model

Sub-pathway: (R)-pantothenate from (R)-pantoate and beta-alanine
Step 1 of 1: Pantothenate synthetase, gene panC (Csac_2709), UniProt A4XMZ3, EC 6.3.2.1
  (R)-pantoate + beta-alanine + ATP = (R)-pantothenate + AMP + diphosphate + H(+) [RHEA:10912]
  Location: Cytoplasm
  Evidence for the pathway: by sequence model
